Relations of Homo sapiens MIR6876 in Comparative Toxicogenomics Database, through Pathway Commons

MIR6876 is affected by sodium arsenite [PMID 34032870].